# hsa-let-7g-5p

Organism: Mus musculus
Source: miRTarBase
Content: experimentally tested microRNA to target interactions; genes are those of the organism named

Weak evidence from HITS-CLIP聽, PMID 24038734 (2):
Thbs1, Ankrd69
